Possible Homo sapiens genes, matched automatically to the figure's text: ATM, ATR, CDH2, CDH1, CD44, ABCG2

Caption: Cellular mechanisms of radioresistance: (I) the cell cycle checkpoint signaling pathway is a critical progress that allowing times for cells to response to repair DNA damage. Cell cycle often arrests in G1/S or G2/M period. The primary mechanism of reparation of DNA double-strand breaks (DSBs) is Nonhomologous end joining (NHEJ); (II) the surface biomarkers of cancer stem cells (CSCs) consist of CD44, CD71, CD90, CD133, CD271, ALDH, and ABCG2; (III) the balance of autophagy and apoptosis is another mechanism of radioresistance. Autophagy, as a conserved process that mediate the degradation, dysfunctional organelles and turnover of long-lived proteins, can limit the effect of radiotherapy through supporting metabolic mechanism in cellular stress times; (IV) epithelial-mesenchymal transition (EMT) is common in cancer progression and related to radioresistance.
Paper: The mechanisms of radioresistance in esophageal squamous cell carcinoma and current strategies in radiosensitivity. Guang-Zong Chen, et al. J Thorac Dis. 2017 Mar;9(3):849-859. PMC5394057, Figure 1
Pathway figure: Cellular mechanisms of radioresistance: (I) the cell cycle checkpoint signaling pathway is a critical progress that allowing times for cells to response to repair DNA damage
